Organism: Homo sapiens
Source: UniProt family, family

Members (4):
1. GMPR, GMPR2, IMPDH1, IMPDH2

Category: IMPDH/GMPR